multiple organisms: enzymatic reactions outside pathways, EC 5.3

Source: MetaCyc

Reactions:
- (2Z,4E)-2-hydroxyhexa-2,4-dienedioate => 4-oxalocrotonate (EC 5.3.2.M1; RXN-12354)
   enzyme: (2Z,4E)-2-hydroxyhexa-2,4-dienedioate tautomerase [Bacillus subtilis], encoded by ywhB (BSU37540)
- a 3-oxo-δ5-steroid <=> a 3-oxo-Δ4-steroid (EC 5.3.3.1; STEROID-DELTA-ISOMERASE-RXN)
   enzyme: Steroid Delta-isomerase [Homo sapiens], encoded by HSD3B2 (P26439); located in membrane, endoplasmic reticulum, mitochondrion
   enzyme: Steroid Delta-isomerase [Homo sapiens], encoded by HSD3B1 (P14060); located in endoplasmic reticulum, membrane, mitochondrion
- lutein <=> meso-zeaxanthin (EC 5.3.3.22; RXN-19294)
   enzyme: lutein isomerase [Homo sapiens], encoded by RPE65 (Q16518)
- (4-hydroxyphenyl)-enolpyruvate <=> 3-(4-hydroxyphenyl)pyruvate (EC 5.3.2.1; RXN-19491)
   enzyme: 4-hydroxyphenylpyruvate tautomerase [Bacillus subtilis], encoded by ywhB (BSU37540)
- (3Z)-oct-3-enoyl-CoA <=> (2E)-oct-2-enoyl-CoA (EC 5.3.3.8; RXN-18752)
   enzyme: 3-cis-octenoyl-CoA isomerase [Homo sapiens], encoded by ECI2 (O75521); located in peroxisome
- hydroxypyruvate <=> tartronate semialdehyde (EC 5.3.1.22; RXN0-305)
   enzyme: hydroxypyruvate isomerase [Escherichia coli], encoded by hyi (b0508); located in cytosol
- vinylacetyl-CoA => crotonyl-CoA (EC 5.3.3.3; VINYLACETYL-COA-DELTA-ISOMERASE-RXN)
   enzyme: vinylacetyl-CoA Δ-isomerase [Streptomyces collinus], encoded by chcB (Q9L4S8)
   enzyme: vinylacetyl-CoA Δ 3-Δ 2-isomerase, gene not recorded (protein 4-hydroxybutyryl-CoA dehydratase subunit); cofactors: FAD, an iron-sulfur cluster
- enol-oxaloacetate => oxaloacetate (EC 5.3.2.2; OXALOACETATE-TAUTOMERASE-RXN)
   enzyme: oxaloacetate keto-enol-isomerase [Escherichia coli], encoded by fumA (b1612)
- (2Z,4Z)-2-hydroxyhepta-2,4-dienedioate => (4Z)-2-oxohept-4-enedioate (EC 5.3.2.M1; RXN1K-87)
   enzyme: (4Z)-2-oxohept-4-enedioate tautomerase [Bacillus subtilis], encoded by ywhB (BSU37540)
- 5-(methylsulfanyl)-ribulose 1-phosphate <=> S-methyl-1-thioribulose 5-phosphate (EC 5.3.3.23; RXN-21321)
   enzyme: 5-methylthioribulose-1-phosphate isomerase [Rhodospirillum rubrum], encoded by rlp (Rru_A1998)
- 3-phenyl-2-oxopropanoate <=> enol-phenylpyruvate (EC 5.3.2.1; PHENYLPYRUVATE-TAUTOMERASE-RXN)
   enzyme: phenylpyruvate tautomerase [Bacillus subtilis], encoded by ywhB (BSU37540)
- a protein with incorrect disulfide bonds => a protein with correct disulfide bonds (EC 5.3.4.1; 5.3.4.1-RXN)
   enzyme: protein disulfide-isomerase [Homo sapiens], encoded by P4HB (P07237); located in endoplasmic reticulum
   enzyme: protein disulfide isomerase [Escherichia coli], encoded by dsbC (b2893)
   enzyme: protein disulfide isomerase [Bos taurus], encoded by P4HB (P05307)
   enzyme: protein disulfide isomerase [Escherichia coli], encoded by dsbG (b0604); located in periplasm (sensu Gram-negative Bacteria)
   enzyme: protein disulfide-isomerase [Homo sapiens], encoded by CRTAP (Q13948); located in extracellular space
- (3E)-hexenoyl-CoA <=> trans-hex-2-enoyl-CoA (EC 5.3.3.M5; RXN-20432)
   enzyme: (3E)-hexenoyl-CoA Δ-isomerase [Streptomyces collinus], encoded by chcB (Q9L4S8)
- aldehydo-D-mannose <=> keto-D-fructose (EC 5.3.1.7; MANNOSE-ISOMERASE-RXN)
   enzyme: mannose isomerase [Escherichia coli], encoded by yihS (b3880); inhibited by ADP, Cu2+, Co2+, Fe3+, ATP, dATP; located in cytosol
- D-glucopyranose 6-phosphate => β-D-fructofuranose 6-phosphate (EC 5.3.1.9; RXN-13720)
   enzyme: glucose-6-phosphate isomerase [Lactococcus lactis], encoded by pgi (LL2168)
   enzyme: glucose-6-phosphate isomerase [Thermotoga maritima], encoded by pgi (TM_1385)
   enzyme: glucose-6-phosphate isomerase [Sulfolobus tokodaii], encoded by ST0242 (STK_02420)
   enzyme: glucose-6-phosphate isomerase [Homo sapiens], encoded by GPI (P06744)
   enzyme: glucose-6-phosphate isomerase [Mycobacterium tuberculosis], encoded by pgi (Rv0946c); inhibited by D-gluconate 6-phosphate (competitive); located in inner membrane (sensu Actinobacteria), cytosol
   enzyme: glucose-6-phosphate isomerase [Giardia intestinalis], encoded by GL50803_9115 (E2RTY6)
   enzyme: glucose-6-phosphate isomerase [Lactobacillus fermentum], encoded by fruI (Q83XM3)
   enzyme: phosphoglucose isomerase [Pyrococcus furiosus], encoded by pgiA (PF0196); inhibited by α-D-mannopyranose 6-phosphate, β-D-fructose 1,6-bisphosphate, β-D-fructofuranose 1-phosphate
   enzyme: glucose 6-phosphate isomerase [Mycoplasma pneumoniae], encoded by pgi (MPN_250); located in cytosol
   enzyme: glucose-6-phosphate isomerase, gene not recorded
   enzyme: Glucose-6-phosphate isomerase [Homo sapiens], encoded by GPI (P06744)
